Organism: Homo sapiens
EC: 3.6.5.2
Location: Cell membrane; Lipid-anchor; Cytoplasm
General function: Involved in GTP binding
Specific function: Plasma membrane-associated small GTPase which cycles between an active GTP-bound and an inactive GDP-bound state. In active state binds to a variety of effector proteins to regulate cellular responses. Involved in epithelial cell polarization processes. May play a role in CFTR trafficking to the plasma membrane. Causes the formation of thin, actin-rich surface projections called filopodia
Domains: Ras (PF00071)

## Associated metabolites
Guanosine triphosphate; Guanosine diphosphate; Guanosine monophosphate

## Gene Ontology
Component: intracellular; cell part
Function: guanyl nucleotide binding; guanyl ribonucleotide binding; gtp binding; nucleotide binding; purine nucleotide binding; binding
Process: biological regulation; small gtpase mediated signal transduction; intracellular signal transduction; regulation of biological process; regulation of cellular process; signal transduction

## References
PMID 15489334, PMID 12508121, PMID 2108320, PMID 10490598, PMID 10934474, PMID 11162552, PMID 15546864

Protein: Rho-related GTP-binding protein RhoQ (gene RHOQ, UniProt P17081, HMDBP01964, locus 2p21); also called Ras-like protein TC10, Ras-like protein family member 7A